MNXR157045: Modeling: exchange reaction, photon absorption (600nm-620nm)

Reaction: Photon (600nm-620nm) [side 1] = Photon (600nm-620nm) [side 2]
Mass and charge balanced. Transport between compartments.

The same reaction in each source database:
- BiGG EX_photon610_e (Modeling: exchange reaction, photon absorption (600nm-620nm)): Photon (600nm-620nm) [model boundary] = Photon (600nm-620nm) [extracellular]
